Integrating multiomics analysis
Predicting diabetic kidney disease with serum metabolomics and gut microbiota. Yuyun Hu, et al. Sci Rep. 2025;15(NA). PMC11982385, F11

Integrating multiomics analysis. Metabolic pathway map of glycine, serine and threonine metabolism, tryptophan metabolism and phenylalanine metabolism. The metabolites expressed in red and blue were statistically different between DKD and DM groups. Red metabolites express upregulated in the DKD group; blue metabolites express downregulated in the DKD group. Other related metabolic pathways were expressed in solid wire frame
